Cytochrome bc1-complex (EC 1.10.2.2), mitochondrial
Organism: Bos taurus
Source: CORUM 5.0

Subunits:
- CYC1
- MT-CYB
- UQCR10
- UQCR11
- UQCRB
- UQCRC1
- UQCRC2
- UQCRFS1
- UQCRH
- UQCRQ